Relations of Homo sapiens NT5DC3 in Comparative Toxicogenomics Database, through Pathway Commons
This database curates links between chemicals and genes. Its gene-to-gene pairs are inferred by rule, often only because both genes are linked to the same chemical, so the cited papers may not show a direct effect.

NT5DC3 has its expression controlled by TGFB1 [PMID 30165855].
NT5DC3 has its state changed by OGA.
NT5DC3 is affected by 17beta-estradiol [PMID 30165855, 31614463]; 17beta-hydroxy-5alpha-androstan-3-one [PMID 29581250]; 5-aza-2'-deoxycytidine [PMID 23300844]; Aflatoxin B2 alpha [PMID 30157460]; Arsenic [PMID 25304211]; N(alpha)-methyl-L-tryptophan [PMID 31054353]; acrolein [PMID 32699268]; acrylamide [PMID 32763439]; all-trans-retinoic acid [PMID 33167477]; alpha-pinene [PMID 32699268]; cisplatin [PMID 23300844, 27392435, 27594783]; doxorubicin [PMID 29803840]; enzyme inhibitor [PMID 23301498]; methylisothiazolinone [PMID 31629900]; ozone [PMID 32699268]; perfluorooctanoic acid [PMID 26879310]; sulforaphane [PMID 31838189]; sunitinib [PMID 31533062]; temozolomide [PMID 31758290]; testosterone [PMID 33359661]; volatile organic compound [PMID 32699268].